A compound

Properties:
* Formula: C9H10O4
* Exact mass: 182.0579
* Mol weight: 182.17

Reactions:
* 3-(2-Hydroxyphenyl)propanoate + Oxygen + NADH + H+ <=> this compound + NAD+ + H2O (R03369, EC 1.14.13.4)
* this compound + Oxygen <=> 2-Hydroxy-6-oxonona-2,4-diene-1,9-dioate (R04376, EC 1.13.11.16)
* cis-3-(Carboxy-ethyl)-3,5-cyclo-hexadiene-1,2-diol + NAD+ <=> this compound + NADH + H+ (R06784, EC 1.3.1.87)
* 3-(3-Hydroxyphenyl)propanoic acid + Oxygen + NADH + H+ <=> this compound + H2O + NAD+ (R06786, EC 1.14.13.127)

Pathways:
* Phenylalanine metabolism (map00360)
* Metabolic pathways (map01100)
* Microbial metabolism in diverse environments (map01120)
* Degradation of aromatic compounds (map01220)

Name of this compound: 3-(2,3-Dihydroxyphenyl)propanoate
KEGG compound C04044
Also called: 2,3-Dihydroxyphenylpropanoate

Cross-references:
* PubChem: 6745
* ChEBI: 18136 46951
* J-GLOBAL: J1.551.212A
